Organism: Mus musculus
Source: iPTMnet
Note: the organism is that of the substrates

Substrates (phosphorylation sites) (2):
- Acly (ATP citrate lyase): S455 (UniProt); PMID 19131326
- Bckdha (branched chain ketoacid dehydrogenase E1, alpha polypeptide): S334 (UniProt); PMID 19144319

Enzyme: BCKDK
